Bilirubin-Induced Neurological Damage: Current and Emerging iPSC-Derived Brain Organoid Models
Bilirubin-Induced Neurological Damage: Current and Emerging iPSC-Derived Brain Organoid Models. Abida Islam Pranty, et al. Cells. 2022 Sep;11(17):2647. PMC9454749, F1

Schematic of the mechanisms involved in BIND induced neurotoxicity. Left: Metabolic pathway leading to unconjugated bilirubin (UCB) production. Heme is converted into biliverdin by heme oxygenase (HMOX-1 and 2), located in mitochondria, endoplasmic reticulum and caveolae. Biliverdin is then converted into unconjugated bilirubin by biliverdin reductase. Right: Neurons are depicted in this scheme to represent the toxic effects of UCB in brain cells. Neurons are known to be the most affected cell type in UCB toxicity, which involves multiple pathways leading to distinct toxic events, including disruption of the mitochondrial energetic breakdown, ionic imbalance, extracellular accumulation of glutamate, release of inflammatory cytokines by glial cells (here depicted as microglia and astrocytes), as well as increase in reactive oxygen species (ROS) production and oxidative stress. This UCB-induced cytotoxicity can result in apoptosis (the different cell type sizes are not depicted to scale, but rather schematically to simplify the view of the mechanisms) (Created with BioRender.com, accessed on 23 August 2022).

Possible Homo sapiens genes, matched automatically to the figure's text: HMOX1, HMOX2, TNF, IL6, IL13
